Pathway: pentose phosphate pathway
Organism: Francisella tularensis subsp. tularensis (strain WY96-3418)

Class: Carbohydrate degradation

Sub-pathway: D-ribose 5-phosphate from D-ribulose 5-phosphate (non-oxidative stage)
Step 1 of 1: Ribose-5-phosphate isomerase A, gene rpiA (FTW_1255), UniProt A4IYN5, EC 5.3.1.6
  aldehydo-D-ribose 5-phosphate = D-ribulose 5-phosphate [RHEA:14657]
  Function: Catalyzes the reversible conversion of ribose-5-phosphate to ribulose 5-phosphate.
  Evidence for the pathway: by sequence model
